Regulated entity: TMIGD2
Type: protein
Organism: Homo sapiens
Identifier: Q96BF3
Protein name: Transmembrane and immunoglobulin domain-containing protein 2

Curated causal relations that act on it:
1. AKT1 (RAC-alpha serine/threonine-protein kinase) up-regulates the activity of TMIGD2 by phosphorylation at Ser220 (GKDQRGQsIYSTSFP).
  Evidence (PMID 31341021; Homo sapiens, vascular endothelial cell line): We observed that IGPR-1 is activated by shear stress and tensile force and that flow shear stress-mediated IGPR-1 activation modulates remodeling of endothelial cells. Mechanistically, shear stress stimulated activation of AKT Ser/Thr kinase 1 (AKT1), leading to phosphorylation of IGPR-1 at Ser-220.
2. IKBKB (Inhibitor of nuclear factor kappa-B kinase subunit beta) up-regulates the activity of TMIGD2 by phosphorylation at Ser220 (GKDQRGQsIYSTSFP).
  Evidence (PMID 32978258; Homo sapiens, HEK-293 cell): Manipulating the IκB kinase β activity coupled with in vivo and in vitro kinase assays demonstrated that IκB kinase β is a key serine/threonine kinase activated by autophagy stimuli and that it catalyzes phosphorylation of IGPR-1 at Ser220 The subsequent activation of IGPR-1, in turn, stimulates phosphorylation of AMP-activated protein kinase, which leads to phosphorylation of the major pro-autophagy proteins ULK1 and Beclin-1 (BECN1), increased LC3-II levels, and accumulation of LC3 punctum.
3. Mir-615-5p (microRNA) destabilizes TMIGD2 by post transcriptional regulation.
  Evidence (PMID 39789663; Homo sapiens, HeLa cell): Mir-615-5p inhibits cervical cancer progression by targeting TMIGD2